Construction of elementary mode collections
Observing metabolic functions at the genome scale. Jean-Marc Schwartz, et al. Genome Biol. 2007;8(6):R123-R123. PMC2394767, F1

Construction of elementary mode collections. (a) This scheme represents some of the elementary modes calculated between fumarate and 2-oxoglutarate in the citrate cycle pathway. Each color corresponds to a different elementary mode; numbers indicate the identifiers of elementary modes as in Additional data file 1, and doors represent start and end compounds of elementary modes. This figure illustrates the combinatorial nature of elementary modes: several of them are almost identical except for one or two reactions, and a given reaction can belong to several elementary modes. (b) The composition of the EM1 collection (left) and how elementary modes were merged to build the EM2 collection (right). Three independent sets from EM1 can be merged into two sets in EM2 if they share a common boundary compound.
